MNXR194794: molybdenum cofactor cytidylyltransferase

Reaction: N-MocA-C-MobA (MNXM1137203) + apoTorA (MNXM1137206) = Enzyme-ligand complex (MNXM162296)
Not balanced or not checked.
EC numbers: 2.7.7.76 (molybdenum cofactor cytidylyltransferase)

The same reaction in each source database:
- SABIO-RK 15334: N-MocA-C-MobA + apoTorA = Enzyme-ligand complex
